Compound: Sunset Yellow FCF
KEGG compound C19531
Also called: C.I. Food Yellow 3; Food yellow No.5

Properties:
  Formula: C16H10N2O7S2. 2Na
  Exact mass: 451.9725
  Mol weight: 452.37

Cross-references:
  CAS: 2783-94-0
  PubChem: 124490203
